Hydroxyindoleacetic Acid
Danio rerio, Comparative Toxicogenomics Database, MeSH D006897

Effects on cell and tissue processes:
- [Acrylamide results in increased neurotransmitter metabolic process] which results in increased abundance of Hydroxyindoleacetic Acid, in Brain (PMID 29784925)
- [Acetic Acid affects serotonin metabolic process] which results in increased abundance of Hydroxyindoleacetic Acid, in Brain (PMID 37683694)
- Acetic Acid promotes the reaction [[Rotenone affects serotonin metabolic process] which results in increased abundance of Hydroxyindoleacetic Acid], in Brain (PMID 37683694)
- [Rotenone affects serotonin metabolic process] which results in increased abundance of Hydroxyindoleacetic Acid, in Brain (PMID 37683694)
- Rotenone inhibits the reaction [[Acetic Acid affects serotonin metabolic process] which results in increased abundance of Hydroxyindoleacetic Acid], in Brain (PMID 37683694)
